*Tyrosine Metabolism in Trypanosoma cruzi Dm28c
Subsystem of iIS312, a genome-scale metabolic model of Trypanosoma cruzi Dm28c. It holds 1 reaction and 2 genes.

reaction | equation | compartment | EC | gene rule | PMID
TYRTAim: Tyrosine transaminase  irreversible  mitochondrial | 3-(4-Hydroxyphenyl)pyruvate + L-Glutamate <-> 2-Oxoglutarate + L-Tyrosine | mitochondria | 2.6.1.57, 2.6.1.5, 2.6.1.9, 2.6.1.1 | TCDM_00869 or TCDM_03633 | -

Genes: TCDM_00869, TCDM_03633